L-Fuconate (cpd24407) in ModelSEED biochemistry

formula C6H11O6, charge -1, mass 180.0; SMILES C[C@H](O)[C@@H](O)[C@@H](O)[C@H](O)C(=O)[O-]; InChIKey NBFWIISVIFCMDK-RSJOWCBRSA-M

Synonyms: 6-deoxy-L-galactonate

MetaCyc CPD-33; ChEBI 21291

Formed in:
- H2O + L-fucono-1,4-lactone => H+ + L-Fuconate (rxn57211)
- H2O + L-Fucono-1,5-lactone <=> H+ + L-Fuconate (rxn59127)
Consumed in:
- L-Fuconate => H2O + 2-Dehydro-3-deoxy-L-fuconate (rxn20004, EC 4.2.1.68)